Automatic matches of the figure's words to Homo sapiens gene names (unchecked): PTEN, EMSY, BRCA1, ATM, ATR, FANCD2, BRCA2, RAD51, CDKN2A, NF1, FOXM1, PLK1, CHEK2, TP53, CCNE1, CCND1, CCND2, CCNB1, AKT1, BRAF, AURKB, RB1, AKT2, CDC25B, BIRC5

Caption: The 10-miRNA-score predicts defects in the HR pathway in ovarian cancer. (A) The genomic alterations in HR pathway related genes between the high 10-miRNA-score (green) and low 10-miRNA-score (red) groups in ovarian cancer. (B) Frequency of HR defects. The left panel shows the frequency of HR genes in the high 10-miRNA-score group compared with that in the low 10-miRNA-score group. The right panel shows the number of tumours with amplification of EMSY or copy number loss of PTEN in the high 10-miRNA-score and low 10-miRNA-score groups. (C,D and E) Alterations of the PI3K/RAS (C), RB (D) and FOXM1 (E) signalling pathways that are commonly altered in ovarian cancer. Alterations are defined by somatic mutations, amplifications and up- or downregulated gene expressions. The background colour of each node represents activation (light blue) or inactivation (light red). The percentages of alteration are in green frames for the low 10-miRNA-score group or in red frames for the high 10-miRNA-score group.
Paper: The expression of miRNAs is associated with tumour genome instability and predicts the outcome of ovarian cancer patients treated with platinum agents. Tianzhen Wang, et al. Sci Rep. 2017;7:14736. PMC5677022, Figure 3
Pathway figure: 10-miRNA-score predicts defects in the HR pathway in ovarian cancer
